Gluconeogenesis in Bartonella bacilliformis (strain ATCC 35685 / KC583 / Herrer 020/F12,63)

Class: Carbohydrate biosynthesis

Member: Glucose-6-phosphate isomerase, gene pgi (BARBAKC583_0307), UniProt A1URM5, EC 5.3.1.9
  alpha-D-glucose 6-phosphate = beta-D-fructose 6-phosphate [RHEA:11816]
  Location: Cytoplasm
  Evidence for the pathway: by sequence model
Member: Triosephosphate isomerase, gene tpiA (BARBAKC583_0528), UniProt A1US90, EC 5.3.1.1
  D-glyceraldehyde 3-phosphate = dihydroxyacetone phosphate [RHEA:18585]
  Location: Cytoplasm
  Function: Involved in the gluconeogenesis. Catalyzes stereospecifically the conversion of dihydroxyacetone phosphate (DHAP) to D-glyceraldehyde-3-phosphate (G3P).
  Evidence for the pathway: by sequence model
